One subsystem of iCBG21FR (BioModels MODEL2102050001), a genome-scale metabolic model of Corynebacterium glutamicum ATCC 13032: 14 reactions and 16 genes.

1. 3-oxoadipyl-CoA thiolase, EC 2.3.1.174, 2.3.1.16
   3-Oxoadipyl-CoA + CoA -> Succinyl-CoA + Acetyl-CoA  (cytosol)
   Genes: lcl_NC_006958_1_prot_WP_003859251_1_2275

2. Acetyl-CoA C-acetyltransferase, EC 2.3.1.9
   2 Acetyl-CoA <-> CoA + Acetoacetyl-CoA  (cytosol)
   Genes: lcl_NC_006958_1_prot_WP_003859251_1_2275

3. Acetyl-CoA C-acyltransferase (butanoyl-CoA) (r), EC 2.3.1.16, 2.3.1.9
   Butanoyl-CoA + Acetyl-CoA <-> CoA + 3-Oxohexanoyl-CoA  (cytosol)
   Genes: lcl_NC_006958_1_prot_WP_003859251_1_2275

4. Succinyl-CoA:acetate CoA transferase, EC 2.8.3.18
   Acetate + Succinyl-CoA <-> Acetyl-CoA + Succinate  (cytosol)
   Genes: lcl_NC_006958_1_prot_WP_011015219_1_2448

5. Fumarate reductase / succinate dehydrogenase (irreversible) (periplasmic, membrane potential dissipating)
   Menaquinone 8 [cytosol] + 2 H+ [periplasm] + Succinate [cytosol] -> Menaquinol 8 [cytosol] + Fumarate [cytosol] + 2 H+ [cytosol]
   Genes: lcl_NC_006958_1_prot_WP_003855465_1_361 and lcl_NC_006958_1_prot_WP_011013606_1_362 and lcl_NC_006958_1_prot_WP_011013607_1_363

6. Propanoyl-CoA: succinate CoA-transferase, EC 2.8.3.1
   Propanoyl-CoA + Succinate -> Propionate (n-C3:0) + Succinyl-CoA  (cytosol)
   Genes: lcl_NC_006958_1_prot_WP_011015219_1_2448

7. 3-oxoacid CoA-transferase (Succinyl-CoA: acetoacetate), EC 2.8.3.5
   Succinyl-CoA + Acetoacetate -> Acetoacetyl-CoA + Succinate  (cytosol)
   Genes: lcl_NC_006958_1_prot_WP_003859257_1_2272 or (lcl_NC_006958_1_prot_WP_003859254_1_2273 and lcl_NC_006958_1_prot_WP_003859257_1_2272)

8. Succinyl-coA reductase (NADPH), EC 1.2.1.76
   H+ + Succinyl-CoA + NADPH <-> CoA + NADP+ + Succinic semialdehyde  (cytosol)
   Genes: lcl_NC_006958_1_prot_WP_011013348_1_51

9. Succinate-semialdehyde dehydrogenase (NAD), EC 1.2.1.16, 1.2.1.24
   NAD+ + Succinic semialdehyde + H2O -> NADH + 2 H+ + Succinate  (cytosol)
   Genes: lcl_NC_006958_1_prot_WP_011013348_1_51 or lcl_NC_006958_1_prot_WP_011015326_1_2588

10. Succinate-semialdehyde dehydrogenase (NADP), EC 1.2.1.79, 1.2.1.16
   H2O + NADP+ + Succinic semialdehyde -> Succinate + 2 H+ + NADPH  (cytosol)
   Genes: lcl_NC_006958_1_prot_WP_011013348_1_51 or lcl_NC_006958_1_prot_WP_011013720_1_527 or lcl_NC_006958_1_prot_WP_011015326_1_2588

11. 4-aminobutyrate transaminase, EC 2.6.1.19
   2-Oxoglutarate + 4-Aminobutanoate -> L-Glutamate + Succinic semialdehyde  (cytosol)
   Genes: lcl_NC_006958_1_prot_WP_011013682_1_467 or lcl_NC_006958_1_prot_WP_011015122_1_2318

12. Acetolactate synthase, EC 2.2.1.6
   2 Pyruvate + H+ -> CO2 + (S)-2-Acetolactate  (cytosol)
   Genes: lcl_NC_006958_1_prot_WP_006286979_1_1235 or lcl_NC_006958_1_prot_WP_011013388_1_98 or (lcl_NC_006958_1_prot_WP_006286979_1_1235 and lcl_NC_006958_1_prot_WP_011014246_1_1234)

13. Acetoin dehydrogenase, EC 1.1.1.303
   R Acetoin + NAD+ -> NADH + H+ + Diacetyl  (cytosol)
   Genes: lcl_NC_006958_1_prot_WP_011015298_1_2550

14. Acetoin dehydrogenase
   R Acetoin + NADP+ -> H+ + Diacetyl + NADPH  (cytosol)
   Genes: lcl_NC_006958_1_prot_WP_011015298_1_2550

Genes: lcl_NC_006958_1_prot_WP_003859251_1_2275, lcl_NC_006958_1_prot_WP_011013682_1_467, lcl_NC_006958_1_prot_WP_011015122_1_2318, lcl_NC_006958_1_prot_WP_006286979_1_1235, lcl_NC_006958_1_prot_WP_011013388_1_98, lcl_NC_006958_1_prot_WP_011014246_1_1234, lcl_NC_006958_1_prot_WP_011015298_1_2550, lcl_NC_006958_1_prot_WP_003855465_1_361, lcl_NC_006958_1_prot_WP_011013606_1_362, lcl_NC_006958_1_prot_WP_011013607_1_363, lcl_NC_006958_1_prot_WP_003859257_1_2272, lcl_NC_006958_1_prot_WP_003859254_1_2273, lcl_NC_006958_1_prot_WP_011015219_1_2448, lcl_NC_006958_1_prot_WP_011013348_1_51, lcl_NC_006958_1_prot_WP_011015326_1_2588, lcl_NC_006958_1_prot_WP_011013720_1_527

Subsystem: G cgb00650